adenine and adenosine salvage III
Source: HumanCyc, through Pathway Commons. Organism: Homo sapiens.
These relations were computed from reaction records, so a cited paper may support only one of the underlying steps.

Network:
Each of 3,4,5-triethoxy-N-(1H-1,2,4-triazol-5-yl)benzamide, pentostatin affects ADA [PMID 6947796, 12381379].
ADA catalyses a step that precedes the step catalysed by PNP [PMID 114517, 1384322, 2104852, 3029074, 3182793, 6087295 and 7 more].
PNP catalyses a step that precedes the step catalysed by HPRT1 [PMID 114517, 3008106, 6087295, 6093778, 6853490, 9132023 and 3 more].
adenosine is consumed under control of ADA [PMID 2166947, 2783588, 3182793, 6947796, 12381379, 15016824 and 2 more].
hypoxanthine is consumed under control of HPRT1 [PMID 1282899, 2738157, 3008106, 6093778, 6300847, 6853490 and 3 more].
inosine is consumed under control of PNP [PMID 114517, 1384322, 2104852, 3029074, 6087295, 6771276 and 2 more].
hydrogenphosphate is consumed under control of PNP [PMID 114517, 412851, 1384322, 2104852, 3029074, 6771276 and 1 more].
5-O-phosphonato-alpha-D-ribofuranosyl diphosphate(5-) is consumed under control of HPRT1 [PMID 1282899, 2738157, 3008106, 5767308, 6093778, 6300847 and 4 more].
adenosine is used to produce adenine, alpha-D-ribose 1-phosphate(2-) [PMID 6087295, 9305963]; inosine [PMID 3182793, 12381379, 15016824, 15926889, 20147294]; ammonium [PMID 3182793, 12381379, 15016824].
Each of adenine, alpha-D-ribose 1-phosphate(2-) is used to produce adenosine [PMID 6087295, 9305963].
Each of hypoxanthine, 5-O-phosphonato-alpha-D-ribofuranosyl diphosphate(5-) is used to produce IMP(2-) [PMID 3008106, 6300847, 6853490].
inosine is used to produce alpha-D-ribose 1-phosphate(2-), hypoxanthine [PMID 2104852, 3029074, 6087295, 6771276, 9305963, 14706628].
hydrogenphosphate is used to produce hypoxanthine [PMID 2104852, 3029074, 6771276]; alpha-D-ribose 1-phosphate(2-) [PMID 2104852, 3029074, 6771276, 7488099, 12849978, 19291308].
ADA controls production of inosine [PMID 3182793, 6947796, 12381379, 15016824, 16221767]; ammonium [PMID 280136, 3182793, 6947796, 12381379, 12499231, 15016824].
HPRT1 controls production of IMP(2-) [PMID 3008106, 6093778, 6300847, 6853490, 9132023].
PNP controls production of hypoxanthine [PMID 114517, 2104852, 3029074, 6087295, 6771276, 9305963 and 2 more]; alpha-D-ribose 1-phosphate(2-) [PMID 114517, 412851, 2104852, 2737800, 3029074, 6087295 and 7 more].
adenosine reacts with hydrogenphosphate [PMID 6087295, 9305963].
adenine reacts with alpha-D-ribose 1-phosphate(2-) [PMID 6087295, 9305963].
hypoxanthine reacts with 5-O-phosphonato-alpha-D-ribofuranosyl diphosphate(5-) [PMID 1282899, 2738157, 3008106, 6300847, 6853490, 17454734 and 1 more].
inosine reacts with hydrogenphosphate [PMID 1384322, 2104852, 3029074, 6087295, 6771276, 9305963 and 1 more].

Genes (3): ADA, HPRT1, PNP
Small molecules (11): 3,4,5-triethoxy-N-(1H-1,2,4-triazol-5-yl)benzamide; 5-O-phosphonato-alpha-D-ribofuranosyl diphosphate(5-); IMP(2-); adenine; adenosine; alpha-D-ribose 1-phosphate(2-); ammonium; hydrogenphosphate; hypoxanthine; inosine; pentostatin